Relations between molecules in a Homo sapiens pathway from HumanCyc.
The pairs below are inferred automatically from reactions and complexes. Any citations are for those, not for the pair itself.

Each of pyruvate, L-glutamate(1-) is consumed under control of GPT2 [PMID 11863375]; GPT [PMID 1931970, 9119391, 11863375].
2-oxoglutarate(2-) is consumed under control of GPT2 [PMID 9866202, 11863375, 16489927, 19360321]; GPT [PMID 1931970, 9866202, 11863375, 16489927].
L-alanine zwitterion is consumed under control of GPT2 [PMID 11863375, 19360321]; GPT [PMID 1931970].
pyruvate is used to produce 2-oxoglutarate(2-) [PMID 454616, 1931970, 2088925, 9119391, 11863375, 15663181 and 1 more]; L-alanine zwitterion [PMID 1931970, 7883047, 8294935, 9119391, 11863375, 13069505 and 5 more].
2-oxoglutarate(2-) is used to produce pyruvate [PMID 454616, 1931970, 2088925, 9119391, 11863375, 15663181 and 1 more]; L-glutamate(1-) [PMID 429360, 454616, 754189, 1737786, 1931970, 1973834 and 49 more].
L-glutamate(1-) is used to produce 2-oxoglutarate(2-) [PMID 429360, 454616, 754189, 1737786, 1931970, 1973834 and 43 more]; L-alanine zwitterion [PMID 1931970, 9119391, 11863375, 19360321].
L-alanine zwitterion is used to produce pyruvate [PMID 1703535, 1931970, 2158891, 2363689, 3416563, 9119391 and 5 more]; L-glutamate(1-) [PMID 1931970, 9119391, 11863375, 19360321].
GPT controls production of L-glutamate(1-), pyruvate [PMID 1931970, 11863375]; 2-oxoglutarate(2-) [PMID 1931970, 9119391, 9866202, 11863375, 16489927]; L-alanine zwitterion [PMID 1931970, 9119391, 11863375].
GPT2 controls production of L-glutamate(1-), pyruvate [PMID 11863375, 19360321]; 2-oxoglutarate(2-) [PMID 9866202, 11863375, 16489927]; L-alanine zwitterion [PMID 11863375].
pyruvate reacts with L-glutamate(1-) [PMID 454616, 1931970, 2088925, 9119391, 11863375, 15663181 and 1 more].
2-oxoglutarate(2-) reacts with L-alanine zwitterion [PMID 1931970, 9119391, 11863375, 19360321].

Genes (2): GPT, GPT2
Small molecules (4): 2-oxoglutarate(2-); L-alanine zwitterion; L-glutamate(1-); pyruvate

Pathway: L-alanine degradation